Organism: Cupriavidus necator (strain ATCC 17699 / DSM 428 / KCTC 22496 / NCIMB 10442 / H16 / Stanier 337) (Ralstonia eutropha)

Member: Lipoprotein signal peptidase, gene lspA (H16_A3047), UniProt Q0K799, EC 3.4.23.36
  Release of signal peptides from bacterial membrane prolipoproteins. Hydrolyzes -Xaa-Yaa-Zaa-|-(S,diacylglyceryl)Cys-, in which Xaa is hydrophobic (preferably Leu), and Yaa (Ala or Ser) and Zaa (Gly or Ala) have small, neutral side chains.
  Location: Cell inner membrane; Multi-pass membrane protein
  Evidence for the pathway: by sequence model

Pathway: lipoprotein biosynthesis (signal peptide cleavage) (protein modification) in Cupriavidus necator (strain ATCC 17699 / DSM 428 / KCTC 22496 / NCIMB 10442 / H16 / Stanier 337) (Ralstonia eutropha).
